Equation: beta-D-Manp-(1->2)-beta-D-Manp-(1->2)-D-Manp + H2O = beta-D-mannopyranosyl-(1->2)-D-mannopyranose + alpha-D-mannopyranose
Left side:
- beta-D-Manp-(1->2)-beta-D-Manp-(1->2)-D-Manp [β-D-Manp-(1→2)-β-D-Manp-(1→2)-D-Manp]: CHEBI:131448; formula C18H32O16, charge 0; SMILES OC[C@H]1O[C@@H](O[C@@H]2[C@H](O[C@@H]3C(O)O[C@H](CO)[C@@H](O)[C@@H]3O)O[C@H](CO)[C@@H](O)[C@@H]2O)[C@@H](O)[C@@H](O)[C@@H]1O
- H2O [water]: CHEBI:15377; formula H2O, charge 0; SMILES O
Right side:
- beta-D-mannopyranosyl-(1->2)-D-mannopyranose [β-D-Manp-(1→2)-D-Manp]: CHEBI:62037; formula C12H22O11, charge 0; SMILES OC[C@H]1O[C@@H](O[C@@H]2C(O)O[C@H](CO)[C@@H](O)[C@@H]2O)[C@@H](O)[C@@H](O)[C@@H]1O
- alpha-D-mannopyranose [α-D-mannose]: CHEBI:28729; formula C6H12O6, charge 0; SMILES OC[C@H]1O[C@H](O)[C@@H](O)[C@@H](O)[C@@H]1O
Reaction SMILES (left to right): OC[C@H]1O[C@@H](O[C@@H]2[C@H](O[C@@H]3C(O)O[C@H](CO)[C@@H](O)[C@@H]3O)O[C@H](CO)[C@@H](O)[C@@H]2O)[C@@H](O)[C@@H](O)[C@@H]1O.[H]O[H]>>OC[C@H]1O[C@@H](O[C@@H]2C(O)O[C@H](CO)[C@@H](O)[C@@H]2O)[C@@H](O)[C@@H](O)[C@@H]1O.OC[C@H]1O[C@H](O)[C@@H](O)[C@@H](O)[C@@H]1O
Status: approved, chemically balanced.

Literature: PMID:26476324, PMID:26286752

Enzyme classification: EC 3.2.1.197, beta-1,2-mannosidase
Cross-references: KEGG R11544; MetaCyc RXN-17506
Rhea entry RHEA:49448.
